Reaction: CMP + 1,2-sn-glycerol 3-phosphate = Cdp diacylglycerol (C19:0, C19:0) + H2O
Not balanced or not checked.
Compounds:
- CMP (MNXM1103302; chebi:60377), C9H12N3O8P, charge -2, SMILES NC1=NC(=O)N([C@@H]2O[C@H](COP(=O)([O-])[O-])[C@@H](O)[C@H]2O)C=C1
- 1,2-sn-glycerol 3-phosphate (MNXM5402; biggM:pa160190)
- Cdp diacylglycerol (C19:0, C19:0) (MNXM4506; biggM:cdpc19c19g)
- H2O (WATER; mnx:WATER), H2O, charge 0, SMILES [H]O[H]

The same reaction in each source database:
- ModelSEED: H2O + cdp diacylglycerol (C19:0, C19:0) = CMP + 2 H+ + 1,2-sn-glycerol 3-phosphate

Names: CDP-Diacylglycerol-pyrophostatase--C190; CDAPPA190; CDP-Diacylglycerol pyrophostatase (C19:0)

Source identifiers: ModelSEED rxn10729
MetaNetX MNXR136389
